Reaction: L-alanine + sulfoacetaldehyde = pyruvate + taurine
Mass and charge balanced.
Compounds:
- L-alanine (MNXM1105732; chebi:57972), C3H7NO2, charge 0, SMILES C[C@H]([NH3+])C(=O)[O-]
- sulfoacetaldehyde (MNXM434; chebi:58246), C2H3O4S, charge -1, SMILES O=CCS(=O)(=O)[O-]
- pyruvate (MNXM23; chebi:15361), C3H3O3, charge -1, SMILES CC(=O)C(=O)[O-]
- taurine (MNXM282; chebi:507393), C2H7NO3S, charge 0, SMILES [NH3+]CCS(=O)(=O)[O-]

The same reaction in each source database:
- KEGG: Taurine + Pyruvate <=> Sulfoacetaldehyde + L-Alanine
- MetaCyc: pyruvate + taurine <=> L-alanine + sulfoacetaldehyde
- Rhea: taurine + pyruvate = sulfoacetaldehyde + L-alanine
- SABIO-RK: Pyruvate + Taurine = L-Alanine + Sulfoacetaldehyde
- ModelSEED: Pyruvate + Taurine = L-Alanine + Sulfoacetaldehyde
- VMH: Pyruvate + Taurine => L-alanine + Sulfoacetaldehyde

Names: taurine:pyruvate aminotransferase; R05652; Tpa; taurine-pyruvate aminotransferase; taurine--pyruvate aminotransferase
EC numbers: 2.6.1.77 (taurine--pyruvate aminotransferase)
Source identifiers: KEGG R05652, MetaCyc TAURINE-AMINOTRANSFERASE-RXN, Rhea 10420, SABIO-RK 5249, ModelSEED rxn03924, VMH TAURPYRAT
MetaNetX MNXR109738
